# MsmR1 - Bifidobacteriaceae

Organism: Bifidobacteriaceae
Source: RegPrecise 3
Regulator type: Transcription factor
Genomes: Bifidobacterium longum subsp. infantis ATCC 15697 (1 genes); Bifidobacterium dentium Bd1 (5 genes); Bifidobacterium breve DSM 20213 (1 genes)
Most common sites: TTTTGAAACCGGTTTCAGAA, ACGTGAAAACGTTATCGAAG, GCTTGATAACGTTATCGGGT, TTCTGAAACCGGTTTCAGAA

Regulated gene orthologs, most conserved first:
- msmR1 (Transcriptional regulator of alpha-galactoside utilization, LacI family): 3 of 3 genomes (Blon_1483, BDP_0492, BIFBRE_01266)
- agaL1 (Alpha-galactosidase 1 (EC:3.2.1.22)): 1 of 3 genomes (BDP_0487)
- msmE1 (Multiple sugar ABC transporter, substrate-binding protein): 1 of 3 genomes (BDP_0488)
- msmF1 (Multiple sugar ABC transporter, membrane-spanning permease 1): 1 of 3 genomes (BDP_0489)
- msmG1 (Multiple sugar ABC transporter, membrane-spanning permease 2): 1 of 3 genomes (BDP_0491)

Biological process: Alpha-galactosides utilization
Effector: Alpha-galactosides
Regulator family: LacI
